Organism: Lachnospira eligens (strain ATCC 27750 / DSM 3376 / VPI C15-48 / C15-B4) (Eubacterium eligens)

Member: Formate--tetrahydrofolate ligase, gene fhs (EUBELI_01474), UniProt C4Z1V6, EC 6.3.4.3
  (6S)-5,6,7,8-tetrahydrofolate + formate + ATP = (6R)-10-formyltetrahydrofolate + ADP + phosphate [RHEA:20221]
  Evidence for the pathway: by sequence model

Pathway: tetrahydrofolate interconversion (one-carbon metabolism) in Lachnospira eligens (strain ATCC 27750 / DSM 3376 / VPI C15-48 / C15-B4) (Eubacterium eligens).
